Relations of Homo sapiens ABCD3 in Comparative Toxicogenomics Database, through Pathway Commons
This database curates links between chemicals and genes. Its gene-to-gene pairs are inferred by rule, often only because both genes are linked to the same chemical, so the cited papers may not show a direct effect.

ABCD3 has its expression controlled by AP1S1 [PMID 23423674]; NOG [PMID 27188386].
ABCD3 is affected by (+)-catechin [PMID 24763279]; (-)-epigallocatechin 3-gallate [PMID 22079256]; 17beta-estradiol [PMID 14699072, 20660070]; 2-palmitoylglycerol [PMID 37199045]; 4,4'-sulfonyldiphenol [PMID 31945527]; Bisphenol B [PMID 34186270]; FR900359 [PMID 37730182]; Lactic Acid [PMID 30851411]; MeIQx [PMID 20816883]; N(alpha)-methyl-L-tryptophan [PMID 31054353]; Resveratrol [PMID 23557933]; Vincristine [PMID 19944135]; aflatoxin B1 [PMID 27153756]; aflatoxin M1 [PMID 30928695]; all-trans-retinoic acid [PMID 21934132, 24977338, 33167477]; arachidonic acid [PMID 16704987]; aristolochic acid A [PMID 33212167]; atrazine [PMID 22378314]; cadmium atom [PMID 35301059, 37325564]; calcitriol [PMID 21592394]; clothianidin [PMID 31626844, 32370222]; copper(II) sulfate [PMID 19549813]; coumestrol [PMID 19167446]; cyclosporin A [PMID 20106945, 25562108]; dicrotophos [PMID 28302478].
ABCD3 is affected by dorsomorphin [PMID 27188386]; formaldehyde [PMID 23649840]; ivermectin [PMID 32959892]; leflunomide [PMID 28988120, 29427785]; methotrexate [PMID 17400583]; methyl methanesulfonate [PMID 23649840]; nickel atom [PMID 23195993, 25583101]; phenylmercury acetate [PMID 26272509, 27188386]; piroxicam [PMID 21858171]; potassium chromate [PMID 22079256]; progesterone [PMID 20660070]; quercetin [PMID 21632981]; ribonucleotide; sarin [PMID 19522546]; sirolimus [PMID 36214828]; sodium arsenite [PMID 28595984]; temozolomide [PMID 31758290]; testosterone [PMID 21592394]; triacsin C [PMID 16704987]; trichostatin A [PMID 15901671, 27188386]; valproic acid [PMID 15901671, 23179753, 24383497, 24489787, 25192806, 25979313 and 5 more]; vorinostat [PMID 27188386].